Caption: Working hypotheses to trigger nuclear Ca2+Different pathways to generate nuclear Ca2+ signals have been proposed. In 1 (left), the binding of an agonist to its transmembrane G-protein-coupled receptor (GPCR) produces InsP3 (IP3) in the cytosol. IP3 diffuses to the nucleus and binds to the high-affinity, type II InsP3R (IP3R-II), located along the nucleoplasmic reticulum (NR), to release Ca2+ in the nucleoplasm. In 2 (middle), the binding of a growth factor to a receptor tyrosine kinase (TKR) may result in the translocation of the receptor to the nucleus to generate nuclear IP3. IP3 binds to the IP3R to release Ca2+ in the nucleoplasm. The topology of internalized TRK is not known, and the cartoon shows TKR as being inside the vesicle merely for simplicity. In 3 (right), another putative pathway is initiated following the binding of a hormone to GPCR at the plasma membrane. The IP3 generated within the cytosol can release Ca2+ from the endo-/sarcoplasmic reticulum, and Ca2+ may reach the nucleus to trigger Ca2+-induced Ca2+ release by activating the ryanodine receptor (RyR) in the NR.
Paper: Decoding Calcium Signaling Across the Nucleus. André G. Oliveira, et al. Physiology (Bethesda). 2014 Sep;29(5):361-368. PMC4217083, F2
Pathway figure: Working hypotheses to trigger nuclear Ca2+Different pathways to generate nuclear Ca2+ signals have been proposed
